Pathway figure: Protein-protein interaction networks of deiminated proteins identified in plasma-EVs of naked mole-rat
Paper: Post-Translational Deimination of Immunological and Metabolic Protein Markers in Plasma and Extracellular Vesicles of Naked Mole-Rat (Heterocephalus glaber). Matthew E. Pamenter, et al. Int J Mol Sci. 2019 Nov;20(21):5378. PMC6862702, Figure 4
Candidate Homo sapiens genes, from OCR of the figure and alias matching: SETD2

Caption: Protein-protein interaction networks of deiminated proteins identified in plasma-EVs of naked mole-rat. Reconstruction of protein-protein interactions based on known and predicted interactions using STRING analysis. (A) Coloured nodes represent query proteins and first shell of interactors. (B) KEGG pathways relating to the identified proteins and reported in STRING are highlighted as follows: red = complement and coagulation cascade; dark green = Staphylococcus aureus infection; purple = HIF-signalling pathway; yellow = platelet activation; light blue = systemic lupus erythematosus (SLE); orange = oestrogen signalling pathway; dark blue = cholesterol metabolism; light green = vitamin digestion and absorption; pink = glycolysis/gluconeogenesis. Coloured nodes represent query proteins and first shell of interactors, white nodes are second shell of interactors. Coloured lines indicate whether protein interactions are identified via known interactions (curated databases, experimentally determined), predicted interactions (gene neighbourhood, gene fusion, gene co-occurrence) or via text mining, co-expression or protein homology (see the colour key for connective lines included in the figure).
